# GPCR;PutativeOlfR
Organism: Homo sapiens
Source: Surfaceome, subclasses

Members (19):
- OR10D3, OR10D4P, OR10J6P, OR13C6P, OR14L1, OR1F2P, OR2B3, OR2B8, OR2I1, OR2W6P, OR4A4P, OR4A8, OR51H1, OR52L2P, OR52P1, OR56A5, OR56B2, OR7A2P, OR9A1P